Lcp1 (MGI:MGI:104808)
Organism: Mus musculus
Type: Gene Ontology causal activity model

Annotated activities:
- Lcp1 has actin filament binding [PMID 14756805]
- Lcp1 has identical protein binding; input Lcp1 [PMID 11591653]
- Lcp1 acts causally upstream of or within actin filament bundle assembly [PMID 14756805]
- Lcp1 acts causally upstream of or within response to wounding [GO_REF:0000008]
- Lcp1 has protein binding; input Aif1 [PMID 14756805]
- Lcp1 has protein binding; input Cnn3 [PMID 11591653]
Other statements:
- Lcp1 (located in actin cytoskeleton) [PMID 7655078]
- Lcp1 (located in actin filament (part of microglial cell)) [PMID 14756805]
- Lcp1 (located in cytoplasm (part of microglial cell)) [PMID 14756805]
- Lcp1 (located in phagocytic cup (part of microglial cell)) [PMID 14756805]
- Lcp1 (located in ruffle (part of microglial cell)) [PMID 14756805]